Regulon: SCO0877 regulon
Species: Streptomyces coelicolor A3(2)
Database: Abasy Atlas

Activated targets (1):
- ctaB (SCO1934): weak evidence

Repressed targets (27):
- SCO2775: weak evidence
- SCO7697, secreted hydrolase: weak evidence
- SCO1222: weak evidence
- SCO4198: weak evidence
- SCO2374: weak evidence
- SCO4880, transferase: weak evidence
- SCO0992: weak evidence
- purL (SCO4079): weak evidence
- SCO0330: weak evidence
- SCO5582, regulator: weak evidence
- lig (SCO1202): weak evidence
- whiA (SCO1950): weak evidence
- panC (SCO3383): weak evidence
- SCO0702: weak evidence
- SCO4122: weak evidence
- SCO1276, RNA polymerase ECF sigma factor: weak evidence
- ackA (SCO5424): weak evidence
- SCO5465: weak evidence
- SCO6691: weak evidence
- serC (SCO4366): weak evidence
- SCO1419: weak evidence
- nadA (SCO2162): weak evidence
- SCO0275: weak evidence
- SCO4226: weak evidence
- SCO4227: weak evidence
- SCO2924: weak evidence
- SCO7344: weak evidence
